UBE3A (ubiquitin protein ligase E3A)
Homo sapiens, UbiBrowser, known E3 ligase substrates

E3 family: HECT

Substrates (36):
- SNCA (synuclein alpha): The ubiquitin ligase E6-AP promotes degradation of alpha-synuclein; PMID 19645749
- RNF2 (ring finger protein 2): E6-AP catalyzes the formation of K48-based polyubiquitin chains that target the modified substrates to proteasomal degradation. This is true also for its substrate Ring1B. As seen in Fig. 2B; PMID 20351251
- ESR1 (estrogen receptor 1): PMID 23542176
- SCRIB (scribble planar cell polarity protein): Human scribble (Vartul) is targeted for ubiquitin-mediated degradation by the high-risk papillomavirus E6 proteins and the E6AP ubiquitin-protein ligase; PMID 11027293
- MCM7 (minichromosome maintenance complex component 7): Mcm7 is ubiquitinated in vivo in both an E6-AP-dependent and -independent manner; PMID 9852095
- ENO1 (enolase 1): We further confirmed that E6AP and Enolase1 interacted and colocalized more in the cytoplasmic periphery in breast cancer cells and further demonstrated that E6AP also targeted ENO1 for ubiquitin-mediated degradation in these cells.; PMID 31329371
- TSC2 (TSC complex subunit 2): An in vivo ubiquitination assay was done to reveal that E6AP promoted the ubiquitination of TSC2 independent of HPV16 E6; PMID 18298802
- PML (PML nuclear body scaffold): PMID 25231954
- RAD23B (RAD23 nucleotide excision repair protein B): PMID 22199232
- RAD23A (RAD23 nucleotide excision repair protein A): Although the precise role of HHR23 proteins in DNA repair and cell cycle progression remains to be elucidated, our data suggest that E6AP-mediated ubiquitination of HHR23A may have important implications in DNA repair and cell cycle progression; PMID 10373495
- TP53 (tumor protein p53): We show here that formation of a ubiquitin thioester on E6-AP, an E3 involved in the human papillomavirus E6-induced ubiquitination of p53 (refs 6-10), is an intermediate step in E6-AP-dependent ubiquitination; PMID 7800044
- DDI1 (DDI proteasomal shuttling factor 1): Here, we further characterize this regulation, by identifying the UBE3A-dependent ubiquitination sites and ubiquitin chains formed on DDI1; PMID 31130875
- BMAL1 (basic helix-loop-helix ARNT like 1): PMID 22199232
- RB1 (RB transcriptional corepressor 1): The NS5B-dependent ubiquitination of pRb requires the ubiquitin ligase activity of E6-associated protein (E6AP), as pRb abundance was restored by siRNA knockdown of E6AP or overexpression of a dominant-negative E6AP mutant in cells containing HCV RNA replicons; PMID 17907805
- PRDX1 (peroxiredoxin 1): PMID 20589759
- PTPA (protein phosphatase 2 phosphatase activator): PMID 31160454
- PRRX1 (paired related homeobox 1): PMID 20589759
- GOPC (golgi associated PDZ and coiled-coil motif containing): CAL is ubiquitinated by the E6/E6-associated protein (E6AP) complex or by E6AP alone, albeit less efficiently, which indicates that it could be a normal target of E6AP; PMID 16878151
- UCHL5 (ubiquitin C-terminal hydrolase L5): PMID 24743594
- S100B (S100 calcium binding protein B): Mechanistic study showed that Nef and UBE3A were specific and antagonistic to each other in regulating proteasome activity and ubiquitination of cellular proteins in general, wherein specific domains of Nef overlapping with the long terminal repeat (LTR) were essential for the observed actions; PMID 31783587
- ANXA1 (annexin A1): Ectopic expression of E6AP enhanced the degradation of annexin A1 in vivo; PMID 19204938
- PSMD4 (proteasome 26S subunit ubiquitin receptor, non-ATPase 4): PMID 19240029
- UBE3A (ubiquitin protein ligase E3A): E6-mediated degradation of E6AP requires (i) the binding of E6 to E6AP, (ii) the catalytic activity of E6AP, and (iii) activity of the 26S proteasome, suggesting that E6-E6AP interaction results in E6AP self-ubiquitination and degradation; PMID 10864652
- BAK1 (BCL2 antagonist/killer 1): In addition, when tested using HPV16 E6 (16E6) and 8E6 as representative E6 proteins from the alpha and beta genera, respectively, Bak degradation was dependent on the E3 ubiquitin ligase, E6AP; PMID 18715924
- CDKN1B (cyclin dependent kinase inhibitor 1B): UBE3A/E6-AP regulates cell proliferation by promoting proteasomal degradation of p27.; PMID 19591933
- PTPN3 (protein tyrosine phosphatase non-receptor type 3): We show here that HPV16 E6 accelerated the proteasome-mediated degradation of PTPH1, which required the binding of E6 to the cellular ubiquitin ligase E6-AP and to PTPH1; PMID 17947517
- HTT (huntingtin): Ube3a is abundant and ubiquitinates mHtt via lysine 48 of ubiquitin and targets it for proteasomal degradation.; PMID 24706802
- BLK (BLK proto-oncogene, Src family tyrosine kinase): PMID 22199232
- ARPC3 (actin related protein 2/3 complex subunit 3): PMID 22199232
- DLG1 (discs large MAGUK scaffold protein 1): E6AP was required for the in vivo degradation of DLG1 by both HVP-18 E6 and a chimeric HPV-11E6; PMID 17023019
- CEBPA (CCAAT enhancer binding protein alpha): Here, for the first time we demonstrate that E6-associated protein (E6AP), an E3 ubiquitin ligase targets C/EBPalpha for ubiquitin-mediated proteasome degradation and thereby negatively modulates its functions; PMID 23598402
- SIPA1L1 (signal induced proliferation associated 1 like 1): Additionally, the expression of a dominant-negative E6AP mutant (C833A) in cells inhibited the E6-induced degradation of E6TP1; PMID 12036950
- LLGL1 (LLGL scribble cell polarity complex component 1): PMID 22199232
- DLG4 (discs large MAGUK scaffold protein 4): E6AP-dependent degradation of DLG4/PSD95 by high-risk human papillomavirus type 18 E6 protein; PMID 17121805
- NELFCD (negative elongation factor complex member C/D): Furthermore, in vitro ubiquitination assay also demonstrates that TH1 can be ubiquitinated by E6-AP; PMID 17131388
- NCOA3 (nuclear receptor coactivator 3): AIB1/E6AP complexes were detected in cellular extracts, and reduction of cellular E6AP levels with E6AP short interfering RNA prevented proteasomal degradation of AIB1; PMID 16951183
